Organism: Homo sapiens
Modification: phosphorylation

Substrates and sites (the sources may list a subunit or partner of the modifying enzyme):
1. PIK3C3: Ser249 [PhosphoSite]
2. [this protein]: Ser300 [PhosphoSite, SIGNOR; PMID 20643644]; Ser350 [PhosphoSite, SIGNOR; PMID 20643644]; Ser384 [PhosphoSite, SIGNOR; PMID 20643644]; Ser464 [PhosphoSite, SIGNOR; PMID 20643644]

Enzyme: ULK3
Protein name: Serine/threonine-protein kinase ULK3